Slc32a1 (MGI:MGI:1194488)
Organism: Mus musculus
Type: Gene Ontology causal activity model

Annotated activities:
- Slc32a1 has gamma-aminobutyric acid:proton antiporter activity [direct assay: PMID 9395291]
- Slc32a1 has glycine transmembrane transporter activity [direct assay: PMID 9395291]
- Slc32a1 acts causally upstream of or within glycine transport [direct assay: PMID 9395291]
Other statements:
- Slc32a1 (located in cell surface) [direct assay: PMID 29107521]
- Slc32a1 (located in cell tip (part of retina outer plexiform layer; part of retina horizontal cell)) [direct assay: PMID 12115694]
- Slc32a1 (located in cone cell pedicle (part of retinal cone cell)) [direct assay: PMID 12115694]
- Slc32a1 (located in dendrite terminus (part of retinal rod cell)) [direct assay: PMID 12115694]
- Slc32a1 (located in dendrite) [sequence orthology: PMID 12115694]
- Slc32a1 (located in inhibitory synapse (part of Purkinje cell)) [direct assay: PMID 16814779]
- Slc32a1 (located in inhibitory synapse (part of cerebral cortex; part of CNS neuron (sensu Vertebrata))) [direct assay: PMID 21356198]
- Slc32a1 (located in inhibitory synapse) [direct assay: PMID 17823315]
- Slc32a1 (located in neuron projection (part of retina horizontal cell)) [direct assay: PMID 12115694]
- Slc32a1 (located in neuron projection terminus (part of retina outer plexiform layer; part of retina horizontal cell)) [direct assay: PMID 12115694]
- Slc32a1 (located in neuron projection terminus (part of retinal cone cell; part of retina outer plexiform layer)) [direct assay: PMID 12115694]
- Slc32a1 (located in neuron projection terminus) [sequence orthology: PMID 12115694]
- Slc32a1 (located in neuron projection) [sequence orthology: PMID 12115694]
- Slc32a1 (located in plasma membrane) [curator inference: PMID 9395291]
- Slc32a1 (located in presynaptic active zone) [direct assay: PMID 23258346]
- Slc32a1 (located in synapse) [sequence orthology: PMID 15681343]
- Slc32a1 (located in synaptic vesicle) [sequence orthology: PMID 21378974]